Equation: N,N-dimethyl-4-nitrosoaniline + ethanol = 4-(hydroxylamino)-N,N-dimethylaniline + acetaldehyde
Participants:
- N,N-dimethyl-4-nitrosoaniline: CHEBI:59990; formula C8H10N2O, charge 0; SMILES CN(C)c1ccc(N=O)cc1
- ethanol: CHEBI:16236; formula C2H6O, charge 0; SMILES CCO
- 4-(hydroxylamino)-N,N-dimethylaniline: CHEBI:59991; formula C8H12N2O, charge 0; SMILES CN(C)c1ccc(NO)cc1
- acetaldehyde: CHEBI:15343; formula C2H4O, charge 0; SMILES CC=O
Reaction SMILES (left to right): CN(C)C1=CC=C(N=O)C=C1.CCO>>CN(C)C1=CC=C(NO)C=C1.[H]C(C)=O
Status: approved, chemically balanced.
Specific form of: ethanol + A = acetaldehyde + AH2 (RHEA:33567); N,N-dimethyl-4-nitrosoaniline + a primary alcohol = 4-(hydroxylamino)-N,N-dimethylaniline + an aldehyde (RHEA:48076)

Literature: PMID:14690248, PMID:9485460, PMID:12827287

Enzyme classification: EC 1.1.99.36, alcohol dehydrogenase (nicotinoprotein)
Gene Ontology function: GO:0047645 alkan-1-ol dehydrogenase (acceptor) activity
Cross-references: KEGG R09552
Rhea entry RHEA:27538.
